trilostane
Mus musculus, Comparative Toxicogenomics Database, MeSH C009954

Trilostane results in increased expression of mRNA:
- Esr2 (PMID 20981412)
- Hsd3b3 (PMID 19117688)

Trilostane results in decreased activity of protein:
- Hsd3b2 (PMID 21558439)

Trilostane results in decreased expression of protein:
- Pomc (PMID 19117688)
